ZNF93: pathway-derived functional interactions
Reactome functional interaction network. Organism: Homo sapiens.

ZNF93 acts on [catalysis, shared input] SUMO2, UBE2I.
ZNF93 is acted on by [expression control] TAF1.
ZNF93 is functionally linked, without direction, to [same complex, shared input] ATF7IP, CBX5, CHD3, CHD4, H3-3A, H3C1, H3C15, H4C1, HDAC1, HDAC2, MBD3, MTA1, MTA2, MTA3, RBBP4, RBBP7, SETDB1, TRIM28.